Regulon: CueR regulon
Species: Actinobacillus succinogenes 130Z
Database: RegPrecise 3
Biological process: Copper resistance
Effector: Copper ion, (Cu+)
Regulator family: MerR
Regulator locus tag: Asuc_1033
Regulog: CueR - Pasteurellales
Regulator type: Transcription factor
Regulation mode: activator (repressor)
Size: 2 genes in 2 operons
Method: comparative genomics reconstruction; positions are relative to the first gene's start codon

Regulated operons:
- cueR. Site: ACCTTGACGTAAGGGTAAAGT at -63 (score 5). Genes: cueR (Asuc_1033): Copper-responsive transcriptional regulator, MerR family.
- copA. Site: ACTTTACCCTTACGTCAAGGT at -28 (score 5). Genes: copA (Asuc_1034): Copper-translocating P-type ATPase (EC 3.6.3.4).
